polyketide synthase 8
KEGG ortholog K12435
Symbol: pks8

## Functional classification
* KEGG Orthology (KO) > Brite Hierarchies > Protein families: metabolism > Lipid biosynthesis proteins
* Lipid biosynthesis proteins > Others > Multifunctional type

## Genes in model organisms
* Mycobacterium tuberculosis H37Rv: pks8

## Cross-references
* COG: COG3321

## References
* Dubey VS et al. Biochemical function of msl5 (pks8 plus pks17) in Mycobacterium tuberculosis H37Rv: biosynthesis of monomethyl branched unsaturated fatty acids. J Bacteriol 185:4620-5 (2003) PMID:12867474
